# Legionellosis - Homo sapiens (human)
KEGG pathway hsa05134
Organism: Homo sapiens (human) (Eukaryotes > Animals > Mammals > Primates)
Class: Human Diseases > Infectious disease: bacterial

Legionellosis is a potentially fatal infectious disease caused by the bacterium Legionella pneumophila and other legionella species. Two distinct clinical and epidemiological syndromes are associated with Legionella species: Legionnaires' disease is the more severe form of the infection, which may involve pneumonia, and Pontiac fever is a milder respiratory illness. The pathogenesis of L. pneumophila is derived from its growth within lung macrophages. One of the L. pneumophila's type IV secretion systems, the Dot/Icm secretion system, is of critical importance for its ability to replicate and to cause disease. The Dot/Icm substrates modulate multiple host cell processes and in particular, redirect trafficking of the L. pneumophila phagosome and mediate its conversion into an ER-derived organelle competent for intracellular bacterial replication. L. pneumophila also manipulates host cell death and survival pathways in a way that allows continued intracellular replication.

Interactions and regulation:
C3 binds CR1/CR1L.
APAF1 activates CASP9.
CASP9 activates CASP3.
CYCS activates CASP9.
C3 binds the complex of ITGAM + ITGB2.
NFKBIA dissociates from NFKB1/RELA.
EEF1A1/EEF1A2 activates HSF1.
HSF1 induces expression of HSPA1A group (HSPA1A, HSPA1B, HSPA1L, HSPA6, HSPA8).
Lipopolysaccharide is linked to TLR2 and TLR4 (relation type not given).
TLR2 activates MYD88.
MYD88 indirectly induces expression of TNF, IL1B, IL6, IL12A/IL12B, CXCL8 and CXCL1/CXCL2/CXCL3.
TLR4 activates MYD88.
TLR5 activates MYD88.
NAIP indirectly activates CASP7 and CASP1.
CASP1 activates IL18 and IL1B.
CASP1 indirectly activates CASP7.
The complex of NLRC4 + PYCARD activates CASP1.
CD14 activates TLR2 and TLR4.

Genes:
HBS1L (10767): HBS1 like translational GTPase [K14416]
CLK1 (1195): CDC like kinase 1 [K23561; EC 2.7.12.1]
CR1 (1378): complement C3b/C4b receptor 1 (Knops blood group) [K04011]
CR1L (1379): complement C3b/C4b receptor 1 like [K04011]
EEF1A1 (1915): eukaryotic translation elongation factor 1 alpha 1 [K03231]
EEF1A2 (1917): eukaryotic translation elongation factor 1 alpha 2 [K03231]
EEF1G (1937): eukaryotic translation elongation factor 1 gamma [K03233]
BCL2L13 (23786): BCL2 like 13 [K15485]
PYCARD (29108): PYD and CARD domain containing [K12799]
CXCL1 (2919): C-X-C motif chemokine ligand 1 [K05505]
CXCL2 (2920): C-X-C motif chemokine ligand 2 [K05505]
CXCL3 (2921): C-X-C motif chemokine ligand 3 [K05505]
APAF1 (317): apoptotic peptidase activating factor 1 [K02084]
HSF1 (3297): heat shock transcription factor 1 [K09414]
HSPA1A (3303): heat shock protein family A (Hsp70) member 1A [K03283]
HSPA1B (3304): heat shock protein family A (Hsp70) member 1B [K03283]
HSPA1L (3305): heat shock protein family A (Hsp70) member 1 like [K03283]
HSPA6 (3310): heat shock protein family A (Hsp70) member 6 [K03283]
HSPA8 (3312): heat shock protein family A (Hsp70) member 8 [K03283]
HSPD1 (3329): heat shock protein family D (Hsp60) member 1 [K04077; EC 5.6.1.7]
IL1B (3553): interleukin 1 beta [K04519]
IL6 (3569): interleukin 6 [K05405]
CXCL8 (3576): C-X-C motif chemokine ligand 8 [K10030]
IL12A (3592): interleukin 12A [K05406]
IL12B (3593): interleukin 12B [K05425]
IL18 (3606): interleukin 18 [K05482]
ITGAM (3684): integrin subunit alpha M [K06461]
ITGB2 (3689): integrin subunit beta 2 [K06464]
ARF1 (375): ARF GTPase 1 [K07937]
MYD88 (4615): MYD88 innate immune signal transduction adaptor [K04729]
NAIP (4671): NLR family apoptosis inhibitory protein [K12807]
NFKB1 (4790): nuclear factor kappa B subunit 1 [K02580]
NFKB2 (4791): nuclear factor kappa B subunit 2 [K04469]
NFKBIA (4792): NFKB inhibitor alpha [K04734]
SAR1B (51128): secretion associated Ras related GTPase 1B [K07953; EC 3.6.5.-]
CYCS (54205): cytochrome c, somatic [K08738]
SAR1A (56681): secretion associated Ras related GTPase 1A [K07953; EC 3.6.5.-]
CLK4 (57396): CDC like kinase 4 [K23561; EC 2.7.12.1]
NLRC4 (58484): NLR family CARD domain containing 4 [K12805]
RAB1A (5861): RAB1A, member RAS oncogene family [K07874]
RELA (5970): RELA proto-oncogene, NF-kB subunit [K04735]
BNIP3 (664): BCL2 interacting protein 3 [K15464]
TLR2 (7097): toll like receptor 2 [K10159]
TLR4 (7099): toll like receptor 4 [K10160]
TLR5 (7100): toll like receptor 5 [K10168]
TNF (7124): tumor necrosis factor [K03156]
C3 (718): complement C3 [K03990]
VCP (7415): valosin containing protein [K13525]
RAB1B (81876): RAB1B, member RAS oncogene family [K07875]
CASP1 (834): caspase 1 [K01370; EC 3.4.22.36]
CASP3 (836): caspase 3 [K02187; EC 3.4.22.56]
CASP7 (840): caspase 7 [K04397; EC 3.4.22.60]
CASP8 (841): caspase 8 [K04398; EC 3.4.22.61]
CASP9 (842): caspase 9 [K04399; EC 3.4.22.62]
CD14 (929): CD14 molecule [K04391]
SEC22B (9554): SEC22 homolog B, vesicle trafficking protein [K08517]

Compounds on the reference map, across all species:
Lipopolysaccharide; 1-Phosphatidyl-1D-myo-inositol 4-phosphate

Diseases:
Legionellosis; Legionnaires disease (H00311)

Related pathways:
Apoptosis; Complement and coagulation cascades; Toll-like receptor signaling pathway

References:
Newton HJ et al. Molecular pathogenesis of infections caused by Legionella pneumophila. Clin Microbiol Rev 23:274-98 (2010) doi:10.1128/CMR.00052-09
Shin S and Roy CR. Host cell processes that influence the intracellular survival of Legionella pneumophila. Cell Microbiol 10:1209-20 (2008) doi:10.1111/j.1462-5822.2008.01145.x
Ensminger AW and Isberg RR. Legionella pneumophila Dot/Icm translocated substrates: a sum of parts. Curr Opin Microbiol 12:67-73 (2009) doi:10.1016/j.mib.2008.12.004
Chang B et al. Identification of a novel adhesion molecule involved in the virulence of Legionella pneumophila. Infect Immun 73:4272-80 (2005) doi:10.1128/IAI.73.7.4272-4280.2005
Liu M et al. Legionella pneumophila EnhC is required for efficient replication in tumour necrosis factor alpha-stimulated macrophages. Cell Microbiol 10:1906-23 (2008) doi:10.1111/j.1462-5822.2008.01180.x
Weber SS et al. The inositol polyphosphate 5-phosphatase OCRL1 restricts intracellular growth of Legionella, localizes to the replicative vacuole and binds to the bacterial effector LpnE. Cell Microbiol 11:442-60 (2009) doi:10.1111/j.1462-5822.2008.01266.x
Newton HJ et al. Identification of Legionella pneumophila-specific genes by genomic subtractive hybridization with Legionella micdadei and identification of lpnE, a gene required for efficient host cell entry. Infect Immun 74:1683-91 (2006) doi:10.1128/IAI.74.3.1683-1691.2006
De Buck E et al. The role of protein secretion systems in the virulence of the intracellular pathogen Legionella pneumophila. Microbiology 153:3948-53 (2007) doi:10.1099/mic.0.2007/012039-0
Chong A et al. The purified and recombinant Legionella pneumophila chaperonin alters mitochondrial trafficking and microfilament organization. Infect Immun 77:4724-39 (2009) doi:10.1128/IAI.00150-09
Cooper NR. Complement evasion strategies of microorganisms. Immunol Today 12:327-31 (1991) PMID:1721820
Machner MP and Isberg RR. Targeting of host Rab GTPase function by the intravacuolar pathogen Legionella pneumophila. Dev Cell 11:47-56 (2006) doi:10.1016/j.devcel.2006.05.013
Neumeister B et al. Legionella pneumophila induces apoptosis via the mitochondrial death pathway. Microbiology 148:3639-50 (2002) doi:10.1099/00221287-148-11-3639
Laguna RK et al. A Legionella pneumophila-translocated substrate that is required for growth within macrophages and protection from host cell death. Proc Natl Acad Sci U S A 103:18745-50 (2006) doi:10.1073/pnas.0609012103
Ge J et al. A Legionella type IV effector activates the NF-kappaB pathway by phosphorylating the IkappaB family of inhibitors. Proc Natl Acad Sci U S A 106:13725-30 (2009) doi:10.1073/pnas.0907200106
Kubori T et al. Legionella translocates an E3 ubiquitin ligase that has multiple U-boxes with distinct functions. Mol Microbiol 67:1307-19 (2008) doi:10.1111/j.1365-2958.2008.06124.x
Shen X et al. Targeting eEF1A by a Legionella pneumophila effector leads to inhibition of protein synthesis and induction of host stress response. Cell Microbiol 11:911-26 (2009) doi:10.1111/j.1462-5822.2009.01301.x
Belyi Y et al. Region of elongation factor 1A1 involved in substrate recognition by Legionella pneumophila glucosyltransferase Lgt1: identification of Lgt1 as a retaining glucosyltransferase. J Biol Chem 284:20167-74 (2009) doi:10.1074/jbc.M109.008441
Belyi Y et al. Lgt: a family of cytotoxic glucosyltransferases produced by Legionella pneumophila. J Bacteriol 190:3026-35 (2008) doi:10.1128/JB.01798-07
Akhter A et al. Caspase-7 activation by the Nlrc4/Ipaf inflammasome restricts Legionella pneumophila infection. PLoS Pathog 5:e1000361 (2009) doi:10.1371/journal.ppat.1000361
Palusinska-Szysz M and Janczarek M. Innate immunity to Legionella and toll-like receptors - review. Folia Microbiol (Praha) 55:508-14 (2010) doi:10.1007/s12223-010-0084-8
